Organism: Yersinia pestis bv. Antiqua (strain Nepal516)

Member: tRNA-cytidine(32) 2-sulfurtransferase, gene ttcA (YPN_1794), UniProt Q1CIQ7, EC 2.8.1.-
  cytidine(32) in tRNA + S-sulfanyl-L-cysteinyl-[cysteine desulfurase] + AH2 + ATP => 2-thiocytidine(32) in tRNA + L-cysteinyl-[cysteine desulfurase] + A + AMP + diphosphate + H(+) [RHEA:57048]
  Cofactors: Mg(2+), [4Fe-4S] cluster
  Location: Cytoplasm
  Function: Catalyzes the ATP-dependent 2-thiolation of cytidine in position 32 of tRNA, to form 2-thiocytidine (s(2)C32). The sulfur atoms are provided by the cysteine/cysteine desulfurase (IscS) system.
  Evidence for the pathway: by sequence model

Pathway: tRNA modification in Yersinia pestis bv. Antiqua (strain Nepal516).
